Automatic matches of the figure's words to Homo sapiens gene names (unchecked): HSPA5, XBP1, HMOX2, TNFSF10, TNFRSF10A, TNFRSF10B

Caption: The current model for the potentiation of TRAIL-induced apoptosis in cancer cells by depolarization. Triggering of TRAIL-R1 (DR4)/TRAIL-R2 (DR5) induces the generation and accumulation of mROS, leading to impairment of the ETC function and cardiolipin oxidation. Impairment of the ETC complex I/III function decreases H+ efflux, thereby causing ΔΨm dissipation, i.e., MMD, and additional mROS generation and cardiolipin oxidation, thereby forming a positive loop. Cardiolipin oxidation and ΔΨm dissipation cooperatively promote the MPT and liberation of sufficient cytochrome c to trigger caspase activation and induce apoptosis. TRAIL-resistant cancer cells appear to gain considerable tolerance for oxidative stress-mediated activation of the intrinsic death pathway. Accumulation of mROS can also promote the formation of unfolded or misfolded proteins, thereby provoking ERS responses such as activation of the transcriptional factor XBP-1. XBP-1 activation leads to upregulation of the surface TRAIL-R2 expression level, thereby enhancing the death signaling. Activation of this alternative death pathway may contribute to commit TRAIL-resistant cancer cells to apoptosis.
Paper: Depolarization Controls TRAIL-Sensitization and Tumor-Selective Killing of Cancer Cells: Crosstalk with ROS. Yoshihiro Suzuki-Karasaki, et al. Front Oncol. 2014;4:128. PMC4038927, Figure 1
Pathway figure: The current model for the potentiation of TRAIL-induced apoptosis in cancer cells by depolarization
